Cytokine Combination Therapy Prediction for Bone Remodeling in Tissue Engineering Based on the Intracellular Signaling Pathway
Cytokine Combination Therapy Prediction for Bone Remodeling in Tissue Engineering Based on the Intracellular Signaling Pathway. Xiaoqiang Sun, et al. Biomaterials. ;33(33):8265-8276. PMC3444627, Fig. 1

Bone regeneration or bone remodeling involves bone resorption by osteoclasts (OC) and the following bone formation by osteoblasts (OB) within basic multicellular units (BMU). Three cytokines were considered: TGFβ, Wnt and BMP2. Intracellular signaling pathway consists of Smad2/3, Smad 1/5, βCatenin, and Runx2 and Osx. Runx2 can promote the differentiation of mesenchymal stem cells (MSCs) into pre-osteoblasts (OBp) and can inhibit the differentiation of pre-osteoblasts into active osteoblasts (OBa). Osx also play a promoting role in the later stage of osteoblastic lineage which interacts with osteoclastic lineage through intercellular signaling pathway RANK-RANKL OPG.

Text mining of the figure suggests these Homo sapiens genes: BMP2, SMAD2, SMAD3, CTNNB1, SMAD5, SMAD1, RUNX2, MSC, PTH
